# Ucp3-Hax-1 complex

Organism: Mus musculus
Source: CORUM
Cell line: HEK 293 cells
Purification: anti tag coimmunoprecipitation
Reference: PMID 26915802

Hax-1 binding to UCP3 localized at the mitochondrial inner membrane. Interaction of these proteins occurred in a calcium-dependent manner.The results suggested that the UCP3-Hax-1 complex may regulate mitochondrial functional changes caused by mitochondrial Ca(2+).

Subunits (2):
- Hax1 (HCLS1 associated X-1): HCLS1-associated protein X-1
- Ucp3 (uncoupling protein 3 (mitochondrial, proton carrier)): Mitochondrial uncoupling protein 3

Functions: mitochondrial inner membrane; response to calcium ion; calcium ion homeostasis
